mRNA-miRNA-lncRNA Regulatory Network in Nonalcoholic Fatty Liver Disease
mRNA-miRNA-lncRNA Regulatory Network in Nonalcoholic Fatty Liver Disease. Marwa Matboli, et al. Int J Mol Sci. 2021 Jul;22(13):6770. PMC8269036, F2

The protein–protein interaction networks that were obtained by using String tool. (A) DEGs in cell proliferation gene set. (B) DEGs in cell differentiation gene set. (C) DEGs in Hippo pathway gene set. (D) The filtered selected key hub genes. (http://stringdb.org; version 11.0, accessed on 22 April 2021).

Candidate Homo sapiens genes, from OCR of the figure and alias matching: PREP, AN, FOXA2, AMOTL2, NF2, SMAD4, YAP1, TEAD2
Candidate Mus musculus genes, from OCR of the figure and alias matching: Prep, Saa, Foxa2, Amotl2, Nf2, Smad4, Yap1, Tead2, 106821731
